Enzyme class EC 4.98.1.-: Lyases > ATP-independent chelatases > Forming coordination complexes

Members:

- EC 4.98.1.1: protoporphyrin ferrochelatase. heme b + 2 H(+) = protoporphyrin IX + Fe(2+)
